Receptor: PLXNA2
Organism: Homo sapiens
Protein name: Plexin-A2

Ligands in cell-cell communication lists:
1. SEMA6A (Semaphorin-6A): listed by CellChatDB (via LIANA), CellChatDB v2, CellTalkDB, Cellinker (via LIANA), ConnectomeDB2025, EMBRACE (via LIANA), LIANA consensus, LRdb, NicheNet v2, OmniPath ligrecextra, Ramilowski 2015, connectomeDB2020, iTALK; SEMA6 signalling; cell-cell contact; plasma membrane ligand; literature supported; PMID 27533782, 18327254, 25335892, 26633812
2. SEMA3A (Semaphorin-3A): listed by Baccin 2019 (via LIANA), CellTalkDB, ConnectomeDB2025, EMBRACE (via LIANA), LRdb, NicheNet v1, NicheNet v2, OmniPath ligrecextra, Ramilowski 2015, Raredon 2019, connectomeDB2020, iTALK; secreted ligand; inferred from the human pair; literature supported; stimulation; Semaphorins; PMID 10934324, 11239433, 23104057, 10679438
3. FARP2 (FERM, ARHGEF and pleckstrin domain-containing protein 2): listed by CellTalkDB, EMBRACE (via LIANA), LIANA consensus, LRdb, OmniPath ligrecextra, Ramilowski 2015, iTALK; putative; PMID 32196115
4. SEMA6B (Semaphorin-6B): listed by CellChatDB (via LIANA), CellChatDB v2, Cellinker (via LIANA), ConnectomeDB2025, LIANA consensus, NicheNet v2, connectomeDB2020; SEMA6 signalling; cell-cell contact; plasma membrane ligand; inferred from the human pair; PMID 27533782, 25209245
5. SEMA5A (Semaphorin-5A): listed by Cellinker (via LIANA), ConnectomeDB2025, NicheNet v2; inferred from the human pair; PMID 25313870
6. SEMA3B (Semaphorin-3B): listed by ConnectomeDB2025, NicheNet v2; PMID 25335892
7. SEMA3F (Semaphorin-3F): listed by ConnectomeDB2025, NicheNet v2; inferred from the human pair; PMID 11239433
8. GPHA2 (Glycoprotein hormone alpha-2): listed by NicheNet v1; predicted
9. SEMA3C (Semaphorin-3C): listed by NicheNet v2
10. SEMA3D (Semaphorin-3D): listed by NicheNet v2
11. SEMA3G (Semaphorin-3G): listed by NicheNet v2
12. SEMA4A (Semaphorin-4A): listed by NicheNet v2
13. SEMA6D (Semaphorin-6D): listed by NicheNet v1; predicted
14. TNF (Tumor necrosis factor): listed by NicheNet v1; predicted